Parageobacillus thermoglucosidasius NCIMB 11955 genome-scale model (BioModels BIOMD0000001084): 00053 - Ascorbate and aldarate metabolism
Organism: Parageobacillus thermoglucosidasius
7 reactions and 11 genes.

1. UDP-glucose:NAD+ 6-oxidoreductase, EC 1.1.1.22
   H2O + UDP-glucose + 2 NAD+ → UDP-glucuronate + 2 NADH + 3 H+  (cytosol)
   Genes: RTMO02018 or RTMO00301

2. Acetaldehyde:NAD+ oxidoreductase, EC 1.2.1.3
   H2O + NAD+ + Acetaldehyde → Acetate + NADH + 2 H+  (cytosol)
   Genes: RTMO02613 or RTMO03923 or RTMO02577 or RTMO02625 or RTMO03151 or RTMO00551 or RTMO01884

3. D-Glyceraldehyde:NAD+ oxidoreductase, EC 1.2.1.3
   H2O + NAD+ + D-Glyceraldehyde ⇌ D-Glycerate + NADH + 2 H+  (cytosol)
   Genes: RTMO02625 or RTMO02613 or RTMO01884 or RTMO03151 or RTMO00551 or RTMO03923 or RTMO02577

4. 4-Aminobutyraldehyde:NAD+ oxidoreductase, EC 1.2.1.3
   H2O + 4-Aminobutanal + NADP+ → 4-Aminobutanoate + NADPH + 2 H+  (cytosol)
   Genes: RTMO03923 or RTMO02577 or RTMO02613 or RTMO03151 or RTMO02625 or RTMO01884 or RTMO00551

5. (S)-Methylmalonate semialdehyde:NAD+ oxidoreductase, EC 1.2.1.3
   H2O + (S)-Methylmalonate semialdehyde + NAD+ → Methylmalonate + NADH + H+  (cytosol)
   Genes: RTMO03151 or RTMO00551 or RTMO03923 or RTMO02577 or RTMO02625 or RTMO02613 or RTMO01884

6. L-ribulose-5-phosphate 4-epimerase, EC 5.1.3.4
   L-Ribulose 5-phosphate ⇌ D-Xylulose 5-phosphate  (cytosol)
   Genes: RTMO02157

7. UDP-sugar pyrophosphorylase, EC 2.7.7.64
   UTP + beta-L-Arabinose 1-phosphate → Pyrophosphate + UDP-L-arabinose  (cytosol)
   Genes: RTMO06067

Genes: RTMO02018, RTMO00301, RTMO02613, RTMO03923, RTMO02577, RTMO02625, RTMO03151, RTMO00551, RTMO01884, RTMO02157, RTMO06067